HSPB7 (heat shock 27kDa protein family, member 7 (cardiovascular))
Signalling relations curated in SPIKE. Organism: Homo sapiens.

- Interacts with: HSPB8 (IP) [PMID 16189514]